MNXR177629: RXN0-2023.c

Reaction: diphosphate (MNXM11) + a 2-thiouridine34 in tRNA (MNXM22213) + a [TusE sulfur carrier protein]-L-cysteine (MNXM22286) + AMP (MNXM728294) = a uridine34 in tRNA (MNXM22235) + a [TusE sulfur carrier protein]-S-sulfanylcysteine (MNXM22287) + ATP (MNXM3)
Not balanced or not checked.
Compounds:
- diphosphate (MNXM11; chebi:33019), HO7P2, charge -3, SMILES [H]OP(=O)([O-])OP(=O)([O-])[O-]
- a 2-thiouridine34 in tRNA (MNXM22213; metacycM:tRNA-2-thiouridine34), C9H10N2O11P2S*2, charge -2, SMILES [*]OP(=O)([O-])OC[C@H]1O[C@@H](N2C=CC(=O)NC2=S)[C@H](O)[C@@H]1OP(=O)([O-])O[*]
- a [TusE sulfur carrier protein]-L-cysteine (MNXM22286; metacycM:TusE-L-cysteine), C3H5NOS*2, charge 0, SMILES [*]N[C@@H](CS)C([*])=O
- AMP (MNXM728294; chebi:456215), C10H12N5O7P, charge -2, SMILES NC1=NC=NC2=C1N=CN2[C@@H]1O[C@H](COP(=O)([O-])[O-])[C@@H](O)[C@H]1O
- a uridine34 in tRNA (MNXM22235; metacycM:tRNA-uridine34), C9H10N2O12P2*2, charge -2, SMILES [*]OP(=O)([O-])OC[C@H]1O[C@@H](N2C=CC(=O)NC2=O)[C@H](O)[C@@H]1OP(=O)([O-])O[*]
- a [TusE sulfur carrier protein]-S-sulfanylcysteine (MNXM22287; metacycM:TusE-S-sulfanylcysteine), C3H5NOS2*2, charge 0, SMILES [*]N[C@@H](CSS)C([*])=O
- ATP (MNXM3; chebi:30616), C10H12N5O13P3, charge -4, SMILES NC1=NC=NC2=C1N=CN2[C@@H]1O[C@H](COP(=O)([O-])OP(=O)([O-])OP(=O)([O-])[O-])[C@@H](O)[C@H]1O

The same reaction in each source database:
- ModelSEED rxn26002 (RXN0-2023.c): ATP + TusE-S-sulfanylcysteine + tRNA-uridine34 = PPi + AMP + TusE-L-cysteine + tRNA-2-thiouridine34
